Dinoflagellate orthologues predicted in the DNA mismatch repair pathway
DNA Damage Response Pathways in Dinoflagellates. Chongping Li, et al. Microorganisms. 2019 Jul;7(7):191. PMC6680887, F5

Diagrammatic summary of the dinoflagellate orthologues predicted in the DNA mismatch repair pathway. The rectangles and ellipses filled with grey color indicate the absence of putative dinoflagellate orthologues in the searched transcriptomes. The other colors in rectangles and ellipses indicate the presence of putative dinoflagellate orthologues.

Possible Homo sapiens genes, matched automatically to the figure's text: MSH2, MSH3, MLH1, PMS1, EXO1, LIG1, PCNA
